# GbcA glycine betaine catabolism protein; GbcA (gbcA, PA5410); also called gbcA

Organism: Pseudomonas aeruginosa PAO1
Location: Cytoplasmic
General function: glycine betaine catabolic process, cellular aromatic compound metabolic process, aromatic compound catabolic process, oxidation-reduction process
Specific function: iron ion binding, oxidoreductase activity, acting on paired donors, with incorporation or reduction of molecular oxygen, NAD(P)H as one donor, and incorporation of two atoms of oxygen into one donor, 2 iron, 2 sulfur cluster binding, oxidoreductase activity

## Gene Ontology
Function: iron ion binding; oxidoreductase activity, acting on paired donors, with incorporation or reduction of molecular oxygen, NAD(P)H as one donor, and incorporation of two atoms of oxygen into one donor; 2 iron, 2 sulfur cluster binding; oxidoreductase activity
Process: glycine betaine catabolic process; cellular aromatic compound metabolic process; aromatic compound catabolic process; oxidation-reduction process